Acetohexamide
KEGG compound C06806

Properties
- Formula: C15H20N2O4S
- Exact mass: 324.1144
- Mol weight: 324.3953

Comment
- Same as: D00219

Cross-references
- CAS: 968-81-0
- PubChem: 9025
- ChEBI: 28052
- PDB-CCD: TF9[PDBj]
- NIKKAJI: J3.355C
